Triglyceride biosynthetic process 4 (Mouse)
Organism: Mus musculus
Type: Gene Ontology causal activity model
Derived from: gomodel:R-HSA-75109
Gene products: Dgat2, Mogat2, Rbp2

Activities:
1. binding, enabled by Rbp2 [direct assay, mutant phenotype: PMID 32195347]
   input: 2-monoglyceride [PMID 32195347]
   occurs in: cytosol (part of enterocyte (part of small intestine)) [PMID 25992653]
   is causally upstream of, positive effect (+) step 2 (Mogat2 2-acylglycerol O-acyltransferase activity) [mutant phenotype: PMID 32195347]

2. 2-acylglycerol O-acyltransferase activity, enabled by Mogat2 [direct assay: PMID 12576479]
   input: 2-monoglyceride [PMID 12576479]
   occurs in: endoplasmic reticulum membrane (part of enterocyte (part of small intestine)) [PMID 19049983]
   part of: triglyceride biosynthetic process [PMID 14966132]
   provides input for step 3 (Dgat2 diacylglycerol O-acyltransferase activity)

3. diacylglycerol O-acyltransferase activity, enabled by Dgat2 [direct assay: PMID 21680734, PMID 23066022]
   occurs in: endoplasmic reticulum membrane (part of enterocyte (part of small intestine)) [PMID 21680734]
   part of: triglyceride biosynthetic process [PMID 21680734, PMID 23066022]